cholesta-5,7,24-trien-3 beta-ol
Mus musculus, Comparative Toxicogenomics Database, MeSH C007041

Effects on cell and tissue processes:
- [cariprazine results in decreased cholesterol biosynthetic process] which results in increased abundance of cholesta-5,7,24-trien-3 beta-ol, in Neural Stem Cells, Cell Line, Tumor (PMID 29698737)
- [trans-1,4-Bis(2-chlorobenzaminomethyl)cyclohexane Dihydrochloride results in decreased cholesterol biosynthetic process] which results in increased abundance of cholesta-5,7,24-trien-3 beta-ol, in Neural Stem Cells, Cell Line, Tumor (PMID 29698737)
